Relations of Homo sapiens ZDHHC20 in Comparative Toxicogenomics Database, through Pathway Commons
This database curates links between chemicals and genes. Its gene-to-gene pairs are inferred by rule, often only because both genes are linked to the same chemical, so the cited papers may not show a direct effect.

ZDHHC20 is affected by 17beta-hydroxy-5alpha-androstan-3-one [PMID 29581250]; CGP 52608 [PMID 28238834]; FR900359 [PMID 37730182]; Gold [PMID 25523186]; acrolein [PMID 32699268]; acrylamide [PMID 32763439]; alpha-pinene [PMID 32699268]; aristolochic acid A [PMID 33212167]; benzo[a]pyrene [PMID 20106945, 27901495]; bisphenol A [PMID 28505145, 31601247]; copper(II) sulfate [PMID 19549813]; coumarin [PMID 35688186]; cyclosporin A [PMID 25562108]; dicrotophos [PMID 28302478]; doxorubicin [PMID 29803840]; kojic acid [PMID 16595896]; methylmercury chloride [PMID 28001369]; ozone [PMID 32699268]; volatile organic compound [PMID 32699268].
ZDHHC20 is in a complex with RORA.